Reactive Oxygen Species
Gyps fulvus, Comparative Toxicogenomics Database, MeSH D017382

Interactions in context:
- ALAD protein results in decreased abundance of Reactive Oxygen Species (PMID 25569843)

Effects on cell and tissue processes:
- Reactive Oxygen Species results in increased lipid oxidation, in Blood (PMID 25569843)
